A logical model


Species
- TLR5: levels 0-1. TLR5 is an input node marked with an auto-regulation.
- MyD88: levels 0-1
- TICAM1: levels 0-1
- PIK3AP1: levels 0-1
- IRAK4: levels 0-1
- IRAK1: levels 0-1
- PI3K: levels 0-1
- TRAF6: levels 0-1
- PDPK1: levels 0-1
- Akt: levels 0-1
- TAK1: levels 0-1
- TAB: levels 0-1
- TAK1c: levels 0-1
- SCFbTrCP: levels 0-1
- IKBKB: levels 0-1
- NFKBIA: levels 0-1
- MAP2K2: levels 0-1
- MAP2K3: levels 0-1
- MAP2K7: levels 0-1
- MAP3K8: levels 0-1
- NFKB1: levels 0-1
- RPS6KA2: levels 0-1
- MKNK1: levels 0-1
- GSK3b: levels 0-1
- RPS6KA5: levels 0-1
- JNK: levels 0-1
- P38a: levels 0-1
- ERK: levels 0-1
- MAPKAPK2: levels 0-1
- JUN: levels 0-1
- FOS: levels 0-1
- NFkB: levels 0-1
- AP1: levels 0-1
- CREB1: levels 0-1
- DUSP: levels 0-1
- TNFAIP3: levels 0-1
- ZFP36: levels 0-1
- PICytokines: levels 0-1
- Survival: levels 0-1
- AICytokines: levels 0-1
- PIK3R1: levels 0-1
- IKBKG: levels 0-1

Logical rules
- TLR5: level 1 if TLR5 = 1; otherwise 0
   inputs: TLR5 (activates)
- MyD88: level 1 if TLR5 = 1; otherwise 0
   inputs: TLR5 (activates)
- TICAM1: level 1 if TLR5 = 1; otherwise 0
   inputs: TLR5 (activates)
- PIK3AP1: level 1 if MyD88 = 1; otherwise 0
   inputs: MyD88 (activates)
- IRAK4: level 1 if MyD88 = 0 and TICAM1 = 1 or MyD88 = 1; otherwise 0
   inputs: MyD88 (activates), TICAM1 (activates)
- IRAK1: level 1 if MyD88 = 0 and TICAM1 = 1 and IRAK4 = 1 or MyD88 = 1 and IRAK4 = 1; otherwise 0
   inputs: MyD88 (activates), TICAM1 (activates), IRAK4 (activates)
- PI3K: level 1 if PIK3R1 = 1; otherwise 0
   inputs: PIK3R1 (activates)
- TRAF6: level 1 if IRAK1 = 1; otherwise 0
   inputs: IRAK1 (activates)
- PDPK1: level 1 if PI3K = 1 and MAPKAPK2 = 1; otherwise 0
   inputs: PI3K (activates), MAPKAPK2 (activates)
- Akt: level 1 if PDPK1 = 1; otherwise 0
   inputs: PDPK1 (activates)
- TAK1: level 1 if TRAF6 = 1 and TAB = 1; otherwise 0
   inputs: TRAF6 (activates), TAB (activates)
- TAB: level 1 if TRAF6 = 1; otherwise 0
   inputs: TRAF6 (activates)
- TAK1c: level 1 if TAK1 = 1 and SCFbTrCP = 1; otherwise 0
   inputs: TAK1 (activates), SCFbTrCP (activates)
- SCFbTrCP: otherwise 1
- IKBKB: level 1 if TAK1c = 1 and IKBKG = 1; otherwise 0
   inputs: TAK1c (activates), IKBKG (activates)
- NFKBIA: level 1 if SCFbTrCP = 0 or SCFbTrCP = 1 and IKBKB = 0; otherwise 0
   inputs: SCFbTrCP (inhibits), IKBKB (inhibits)
- MAP2K2: level 1 if MAP3K8 = 1; otherwise 0
   inputs: MAP3K8 (activates)
- MAP2K3: level 1 if TAK1c = 1; otherwise 0
   inputs: TAK1c (activates)
- MAP2K7: level 1 if TAK1c = 1; otherwise 0
   inputs: TAK1c (activates)
- MAP3K8: level 1 if IKBKB = 1 and NFKB1 = 0; otherwise 0
   inputs: IKBKB (activates), NFKB1 (inhibits)
- NFKB1: level 1 if IKBKB = 0; otherwise 0
   inputs: IKBKB (inhibits)
- RPS6KA2: level 1 if ERK = 0 and MAPKAPK2 = 1 or ERK = 1; otherwise 0
   inputs: ERK (activates), MAPKAPK2 (activates)
- MKNK1: level 1 if P38a = 0 and ERK = 1 or P38a = 1; otherwise 0
   inputs: P38a (activates), ERK (activates)
- GSK3b: level 1 if Akt = 0; otherwise 0
   inputs: Akt (inhibits)
- RPS6KA5: level 1 if P38a = 0 and ERK = 1 or P38a = 1; otherwise 0
   inputs: P38a (activates), ERK (activates)
- JNK: level 1 if MAP2K7 = 1; otherwise 0
   inputs: MAP2K7 (activates)
- P38a: level 1 if MAP2K3 = 1; otherwise 0
   inputs: MAP2K3 (activates)
- ERK: level 1 if MAP2K2 = 1; otherwise 0
   inputs: MAP2K2 (activates)
- MAPKAPK2: level 1 if P38a = 1; otherwise 0
   inputs: P38a (activates)
- JUN: level 1 if GSK3b = 0 and JNK = 1; otherwise 0
   inputs: GSK3b (inhibits), JNK (activates)
- FOS: level 1 if RPS6KA5 = 1; otherwise 0
   inputs: RPS6KA5 (activates)
- NFkB: level 1 if Akt = 1 and IKBKB = 1 and NFKBIA = 0; otherwise 0
   inputs: Akt (activates), IKBKB (activates), NFKBIA (inhibits)
- AP1: level 1 if JUN = 1 and FOS = 1; otherwise 0
   inputs: JUN (activates), FOS (activates)
- CREB1: level 1 if RPS6KA2 = 0 and GSK3b = 0 and RPS6KA5 = 1 or RPS6KA2 = 1 and GSK3b = 0; otherwise 0
   inputs: RPS6KA2 (activates), GSK3b (inhibits), RPS6KA5 (activates)
- DUSP: level 1 if AP1 = 1 and CREB1 = 1; otherwise 0
   inputs: AP1 (activates), CREB1 (activates)
- TNFAIP3: level 1 if NFkB = 1; otherwise 0
   inputs: NFkB (activates)
- ZFP36: level 1 if MAPKAPK2 = 0 and CREB1 = 1 and ZFP36 = 0; otherwise 0
   inputs: MAPKAPK2 (inhibits), CREB1 (activates), ZFP36 (inhibits)
- PICytokines: level 1 if NFkB = 1 and AP1 = 1 and ZFP36 = 0; otherwise 0
   inputs: NFkB (activates), AP1 (activates), ZFP36 (inhibits)
- Survival: level 1 if NFkB = 1 and AP1 = 1 and CREB1 = 1; otherwise 0
   inputs: NFkB (activates), AP1 (activates), CREB1 (activates)
- AICytokines: level 1 if AP1 = 1 and CREB1 = 1 and ZFP36 = 0; otherwise 0
   inputs: AP1 (activates), CREB1 (activates), ZFP36 (inhibits)
- PIK3R1: level 1 if PIK3AP1 = 1; otherwise 0
   inputs: PIK3AP1 (activates)
- IKBKG: level 1 if TRAF6 = 1 and TAK1c = 1; otherwise 0
   inputs: TRAF6 (activates), TAK1c (activates)

This is source.raw (SBML model, repository sybila/biodivine-boolean-models).